MNXR162060: Phospholipid: diacylglycerol acyltransferase (16:0/16:0/18:2(9Z,12Z))

Reaction: 1-14:0-2-lysophosphatidylcholine + Triacylglycerol (16:0/16:0/18:2(9Z,12Z)) = Phosphatidylcholine(14:0/18:2(9Z,12Z)) + 1,2-dihexadecanoyl-sn-glycerol
Not balanced or not checked.

The same reaction in each source database:
- BiGG PLDAGAT_PALM_PALM_LNA_PC_1_c (Phospholipid: diacylglycerol acyltransferase (16:0/16:0/18:2(9Z,12Z))): 1-14:0-2-lysophosphatidylcholine + Triacylglycerol (16:0/16:0/18:2(9Z,12Z)) = 1,2-Diacyl-sn-glycerol (dihexadecanoyl, n-C16:0) + Phosphatidylcholine(14:0/18:2(9Z,12Z))
